HrcA regulon
Bacillus licheniformis DSM 13, RegPrecise 3

Biological process: Heat shock response
Effector: Heat shock
Regulator family: HrcA
Regulator locus tag: BLi02741
Regulog: HrcA - Bacillales
Regulator type: Transcription factor
Regulation mode: repressor
Size: 5 genes in 2 operons
Method: comparative genomics reconstruction; positions are relative to the first gene's start codon

Regulated operons:
- hrcA-grpE-dnaK. Site: TTAGCACTCAGTTGTGCCGAGTGCTAA at -41 (score 7.3). Genes: hrcA (BLi02741): Heat-inducible transcription repressor HrcA; grpE (BLi02740): Heat shock protein GrpE; dnaK (BLi02739): Chaperone protein DnaK.
- groES-groEL. Site: TTAGCACTCACCGAGTGCGAGTGCTAA at -61 (score 7.3). Genes: groES (BLi00623): Co-chaperonin GroES (HSP10 family); groEL (BLi00624): Chaperonin GroEL (HSP60 family).
